Pathway: glycolysis
Organism: Paenarthrobacter aurescens (strain TC1)

Class: Carbohydrate degradation

Sub-pathway: pyruvate from D-glyceraldehyde 3-phosphate
Step 2 of 5: Phosphoglycerate kinase, gene pgk (AAur_2089), UniProt A1R6H1, EC 2.7.2.3
  (2R)-3-phosphoglycerate + ATP = (2R)-3-phospho-glyceroyl phosphate + ADP [RHEA:14801]
  Location: Cytoplasm
  Evidence for the pathway: by sequence model
Step 4 of 5: Enolase, gene eno (AAur_1263), UniProt A1R485, EC 4.2.1.11
  (2R)-2-phosphoglycerate = phosphoenolpyruvate + H2O [RHEA:10164]
  Cofactors: Mg(2+)
  Location: Cytoplasm. Secreted. Cell surface
  Evidence for the pathway: by sequence model
